A lipid-related gene of Arabidopsis thaliana (LIPID MAPS Proteome Database).

EC Number: 3.6.3.1
Summary: Encodes a phospholipid translocase. Involved in secretory vesicle formation from trans-Golgi in peripheral columella cells at the root tip. Mutants have short primary roots and grow slower.
Catalytic Activity: ATP + H(2)O + phospholipid(Side 1) = ADP + phosphate + phospholipid(Side 2).
Disruption Phenotype: Impaired growth of roots and shoots. Roots devoided of the characteristic trans-Golgi proliferation of slime vesicles containing polysaccharides and enzymes for secretion. Aberrant trichome expansion, reduced primary root growth and longer root hairs. Impaired pollen growth. {ECO:0000269 PubMed:18344284, ECO:0000269 PubMed:19566596}.
Function: Involved in transport of phospholipids. Contributes to transmembrane flipping of lipids. Required for secretory processes during plant development. Requires an interaction with an ALIS protein for activity. Has activity with phosphatidylserine, phosphatidylcholine and phosphatidylethanolamine, but not with lysolipid. {ECO:0000269 PubMed:18344284, ECO:0000269 PubMed:19566596, ECO:0000269 PubMed:20053675}.
Similarity: Belongs to the cation transport ATPase (P-type) (TC 3.A.3) family. Type IV subfamily. {ECO:0000305}.
Subcellular Location: Golgi apparatus membrane; Multi-pass membrane protein. Endoplasmic reticulum membrane; Multi-pass membrane protein. Note=Requires the presence of an ALIS protein to exit the endoplasmic reticulum to the Golgi.
Subunit: Associates with ALIS1 to form a stable and active complex. Interacts with ALIS3 and ALIS5 in a heterologous system. {ECO:0000269 PubMed:18344284, ECO:0000269 PubMed:20053675}.
Tissue Specificity: Expressed in petals and sepals, but not in reproductive tissues. In siliques, detected in the upper part of the seed pod and in the area between the seed pod and the stem, but not in developing seeds. Strong expression in vascular shoot tissues and in stomatal guard cells of young rosettes leaves. In roots, expressed in cells surrounding the xylem and in central and peripheral columella cells. Detected in developing and mature trichomes, roots, pollen and growing pollen tubes. {ECO:0000269 PubMed:18344284, ECO:0000269 PubMed:19566596}.
GO function: ATP binding (IEA); cation-transporting ATPase activity (IEA); magnesium ion binding (IEA); phospholipid transporter activity (IDA); phospholipid-translocating ATPase activity (IEA)
GO process: Golgi vesicle budding (IMP); root development (IMP); shoot system development (IMP)
GO component: Golgi apparatus (IDA); Golgi membrane (IMP); endoplasmic reticulum (IEA); endosome (IDA); integral component of membrane (IEA); plasma membrane (IDA); trans-Golgi network (IDA)
Domains: ATPase_P-typ_transduc_dom_A; Cation_transp_P_typ_ATPase; HAD-like domain; P-type ATPase, cytoplasmic domain N; P-type ATPase, phosphorylation site; P-type ATPase, subfamily IV

This is ALA3, phospholipid-transporting ATPase 3 (Arabidopsis thaliana).